Caption: The metabolic pathway of morphinan alkaloids biosynthesis, showing two routes from thebaine to morphine. DRS—1.2-dehydroreticuline synthase (EC 1.14.19.54); DRR—1.2-dehydroreticuline reductase (EC 1.5.1.27); SalSyn/CYP719B1—CYP salutaridine synthase (EC 1.14.19.67); SalR—salutaridine: NADPH 7-oxidoreductase (EC 1.1.1.253); SalAT/SAT—acetylcoenzyme A: salutaridinol-7-O-acetyltransferase (EC. 2.3.1.150); THS—thebaine synthase (EC 4.2.99.24); T6ODM—thebaine 6-O-demethylase (EC 1.14.11.31); COR—codeinone reductase (EC 1.1.1.247); CODM—codeine O-demethylase (EC 1.14.11.32)
Paper: The Untapped Potential of Hairy Root Cultures and Their Multiple Applications. Iman Mirmazloum, et al. Int J Mol Sci. 2024 Dec;25(23). PMC11641487, F2
Pathway figure: Metabolic pathway of morphinan alkaloids biosynthesis, showing two routes from thebaine to morphine
